Beta-ketoadipate pathway in Acinetobacter baylyi (strain ATCC 33305 / BD413 / ADP1)

Class: Aromatic compound metabolism

Sub-pathway: 3-carboxy-cis,cis-muconate from 3,4-dihydroxybenzoate
Step 1 of 1: Protocatechuate 3,4-dioxygenase alpha chain, gene pcaG (ACIAD1712), UniProt P20371
  Function: Part of the protocatechuate 3,4-dioxygenase complex that catalyzes the oxidative cleavage of protocatechuate (3,4-dihydroxybenzoate) to 3-carboxy-cis,cis-muconate (Probable). Exhibits low activity with catechol (PubMed:15487948). Plays an essential role in the utilization of numerous aromatic compounds via the beta-ketoadipate pathway (Probable).
  Evidence for the pathway: curator inference (PMID:15487948, PMID:8063101)
Step 1 of 1: Protocatechuate 3,4-dioxygenase beta chain, gene pcaH (ACIAD1711), UniProt P20372, EC 1.13.11.3
  3,4-dihydroxybenzoate + O2 => 3-carboxy-cis,cis-muconate + 2 H(+) [RHEA:10084] PMID:15487948
  Cofactors: Fe(3+)
  Evidence for the pathway: curator inference (PMID:15487948, PMID:8063101)

Sub-pathway: 5-oxo-4,5-dihydro-2-furylacetate from 3-carboxy-cis,cis-muconate
Step 1 of 2: 3-carboxy-cis,cis-muconate cycloisomerase, gene pcaB (ACIAD1707), UniProt Q59092, EC 5.5.1.2
  2-(carboxymethyl)-5-oxo-2,5-dihydro-2-furoate = 3-carboxy-cis,cis-muconate + H(+) [RHEA:23656]
Step 2 of 2: 4-carboxymuconolactone decarboxylase, gene pcaC (ACIAD1710), UniProt P20370, EC 4.1.1.44
  (R)-2-(carboxymethyl)-5-oxo-2,5-dihydro-2-furoate + H(+) => (4,5-dihydro-5-oxofuran-2-yl)-acetate + CO2 [RHEA:23348]
  Evidence for the pathway: by similarity

Sub-pathway: 5-oxo-4,5-dihydro-2-furylacetate from catechol
Step 1 of 3: Catechol 1,2-dioxygenase, gene catA (ACIAD1442), UniProt P07773, EC 1.13.11.1
  catechol + O2 => cis,cis-muconate + 2 H(+) [RHEA:23852] PMID:10801478
  Cofactors: Fe(3+)
  Function: Catalyzes the iron-dependent oxidation of catechol to cis,cis-muconate.
Step 2 of 3: Muconate cycloisomerase 1, gene catB (ACIAD1446), UniProt Q43931, EC 5.5.1.1
  (S)-muconolactone = cis,cis-muconate + H(+) [RHEA:30031]
  Cofactors: Mn(2+)
Step 3 of 3: Muconolactone Delta-isomerase, gene catC (ACIAD1447), UniProt Q43932, EC 5.3.3.4
  (S)-muconolactone = (4,5-dihydro-5-oxofuran-2-yl)-acetate [RHEA:12348]

Sub-pathway: 3-oxoadipate from 5-oxo-4,5-dihydro-2-furylacetate
Step 1 of 1: 3-oxoadipate enol-lactonase 2, gene catD (ACIAD1451), UniProt P00632, EC 3.1.1.24
  (4,5-dihydro-5-oxofuran-2-yl)-acetate + H2O = 3-oxoadipate + H(+) [RHEA:10184]
Step 1 of 1: 3-oxoadipate enol-lactonase 1, gene pcaD (ACIAD1708), UniProt Q59093, EC 3.1.1.24
  (4,5-dihydro-5-oxofuran-2-yl)-acetate + H2O = 3-oxoadipate + H(+) [RHEA:10184]

Sub-pathway: acetyl-CoA and succinyl-CoA from 3-oxoadipate
Step 1 of 2: 3-oxoadipate CoA-transferase subunit A, gene pcaI (ACIAD1704), UniProt Q43973, EC 2.8.3.6
  3-oxoadipate + succinyl-CoA = 3-oxoadipyl-CoA + succinate [RHEA:12048]
Step 1 of 2: 3-oxoadipate CoA-transferase subunit B, gene pcaJ (ACIAD1705), UniProt Q59091, EC 2.8.3.6
  3-oxoadipate + succinyl-CoA = 3-oxoadipyl-CoA + succinate [RHEA:12048]
Step 2 of 2: Beta-ketoadipyl-CoA thiolase, gene catF (ACIAD1450), UniProt Q43935, EC 2.3.1.174
  succinyl-CoA + acetyl-CoA = 3-oxoadipyl-CoA + CoA [RHEA:19481]
  Function: Catalyzes thiolytic cleavage of beta-ketoadipyl-CoA to succinyl-CoA and acetyl-CoA.
Step 2 of 2: Beta-ketoadipyl-CoA thiolase, gene pcaF (ACIAD1706), UniProt Q43974, EC 2.3.1.174
  succinyl-CoA + acetyl-CoA = 3-oxoadipyl-CoA + CoA [RHEA:19481]
